mature-protein (cpd28518) in ModelSEED biochemistry

Synonyms: a mature protein

MetaCyc mature-protein

Formed in:
- protein-precursor <=> mature-protein (rxn18107, EC 3.4.21.75)
- mitochondrial-intermediate-protein <=> Octapeptides + mature-protein (rxn18151, EC 3.4.24.59)
- H2O + protein-precursor <=> mature-protein + Peptides-holder (rxn41153, EC 3.4.21.75)